EC 1.6.2.4: NADPH-hemoprotein reductase (BRENDA) (part 3 of 12)
Variants in Rattus norvegicus: Y140D (substitution does not eliminate FMN binding but reduces cytochrome c reductase activity, Km value for cytochrome c or NADPH similar to wild type) [Shen 1989]; Y140D/178D (substitution abolishes FMN binding and cytochrome c reductase activity) [Shen 1989]; Y140F (substitution has no effect on FMN content or catalytic activity, Km value for cytochrome c or NADPH similar to wild type) [Shen 1989]; Y140F/178F (substitution has no effect on FMN content or catalytic activity, slightly decreases Km for cytochrome c, NADPH Km value slightly higher than wild type) [Shen 1989]; Y178D (substitution abolishes FMN binding and cytochrome c reductase activity, Km value for cytochrome c similar to wild type, NADPH Km value slightly higher than wild type) [Shen 1989]; Y178F (substitution has no effect on FMN content or catalytic activity, slightly decreases Km for cytochrome c, NADPH Km value similar to wild type) [Shen 1989]; C472T (substitution does not affect FAD or FMN incorporation, substitution has no effect on activity, Km for NADPH or Km for cytochrome c) [Shen 2000]; G488L (substitution decreases FAD binding by approximately 80% but does not affect FMN incorporation, 42fold decrease in catalytic activity compared to wild type, substitution does not affect either Km for NADPH or Km for cytochrome c, addition of FAD to the mutant results in partial restoration of catalytic activity) [Shen 2000]; R454E (substitution decreases both FAD binding and FMN incorporation, suggesting interaction between the two flavin domains and/or the interconnecting region, FAD content ranged from undetectable to approximately 0.1 mol of FAD/mol of enzyme, 338fold decrease in catalytic activity compared to wild type, substitution does not affect either Km for NADPH or Km for cytochrome c, addition of FAD to the mutant resulted in partial restoration of catalytic activity) [Shen 2000]; S678X (substitution does not affect FAD or FMN incorporation, substitution has no effect on the catalytic activity or kinetic properties) [Shen 2000]; T491V (substitution decreases FAD binding by approximately 50% but does not affect FMN incorporation, 2fold decrease in catalytic activity compared to wild type, substitution does not affect either Km for NADPH or Km for cytochrome c, addition of FAD to the mutant results in full restoration of catalytic activity) [Shen 2000]; W677X (substitution does not affect FAD or FMN incorporation, 34fold decrease in catalytic activity compared to wild type, substitution does not alter significantly Km for cytochrome c but decreases Km for NADPH) [Shen 2000]
Variants in Rattus norvegicus: W677Y (substitution does not affect FAD or FMN incorporation, 2fold decrease in catalytic activity compared to wild type, substitution does not alter significantly Km for cytochrome c but decreases Km for NADPH) [Shen 2000]; Y456S (substitution decreases FAD binding but did not affect FMN incorporation, 250fold decrease in catalytic activity compared to wild type, substitution increases Km for cytochrome c, addition of FAD to the mutant results in full restoration of catalytic activity) [Shen 2000]; K56Q (the full-length mutant enzyme is stable to spontaneopus proteolysis but possesses spectral and catzalytic properties of the wild-type flavoprotein) [Bonina 2005]; The removal of the N-terminal hydrophobic sequence of NADPH-cytochrome P450 reductase results in loss of the ability of the flavoprotein to interact and transfer electrons to cytochrome P450. Truncated forms of the flavoprotein (residue 46-676 of the mutant (Q56Q) or 57-676 of the wild-type NADPH-cytochrome P450 reductase) are unable to transfer electrons to cytochrome P450c17 or P4503A4 [Bonina 2005]; FMN-depleted enzyme is prepared by dialyzing the mutant enzyme Y140A/Y178A, against 2 M KBr. FMN-depleted enzyme can support the conversion of verdoheme to the ferric biliverdin-iron chelate, indicating that electrons required for verdoheme oxidation can be transferred through a pathway not involving FMN [Higashimoto 2006]; E238A/E239A (hinge region connecting the FMN domain to the rest of the protein) [Hamdane 2009]; G237/+AA/E238 (hinge region connecting the FMN domain to the rest of the protein) [Hamdane 2009]; G237/+AAAA/238 (hinge region connecting the FMN domain to the rest of the protein) [Hamdane 2009]; deletion mutants in the hinge region (connecting the FMN domain to the rest of the protein): deletion of T236 and G237 or deletion of T236, G237, E238 and E239, also in combination with deletion of the first 56 residues of the N-terminus (resulting in a soluble protein) [Hamdane 2009]; T236A/G237A/E238A/E239A (hinge region connecting the FMN domain to the rest of the protein) [Hamdane 2009]; D113A (the mutation increases kcat approximately 2fold, but does not affect Km at the lowest ionic strength (10 mM), the mutant displays no change in catalytic efficiency compared to the wild type enzyme) [Jang 2010]; E115A/E116A (the mutations increase kcat approximately 2fold, but does not affect Km at the lowest ionic strength (10 mM), the mutant displays a slight decrease in catalytic efficiency at higher ionic strengths due to a larger increase in Km than observed for kcat) [Jang 2010]
Variants in Rattus norvegicus: C136A (site-directed mutagenesis) [Xia 2011]; C228A (site-directed mutagenesis) [Xia 2011]; C363T (site-directed mutagenesis) [Xia 2011]; C445L (site-directed mutagenesis) [Xia 2011]; C472T (site-directed mutagenesis) [Xia 2011]; C566A (site-directed mutagenesis, the mutant shows full catalytic activity and a 2.5fold increased Km for NADPH compared to the wild-type enzyme) [Xia 2011]; generation of a truncated -56 mutant form W677X of the rat 147CC514, with Trp677 and Ser678 truncated, the mutant exhibits decreased NADP+ binding and alterations in the conformation of the NADP+-binding site [Xia 2011]; S457A/C630A/D675N (site-directed mutagenesis, catalytically inactive mutant possessing a structure almost identical to that of the wild-type) [Xia 2011]
Subunits in Rattus norvegicus: x * 85000, SDS-PAGE [Vibet 1990]; x * 75000-76000, SDS-PAGE [Takahashi 1986, Shephard 1983, Zimmermann 1978, Yasukochi 1976a]; wild type, x * 80000, SDS-PAGE [Shen 1989]; x * 78000 (hydrophobic domain (6000 Da) + soluble catalytic domain (72000 Da)) [Mast 2009]; domain-domain interactions, structure-activity analysis and structure comparisons, overview [Iyanagi 2012]; x * 78000, SDS-PAGE [Park 2017]
Molecular weight in Rattus norvegicus: 85000 Da (x * 85000, SDS-PAGE) [Vibet 1990]; 78000-79000 Da (liver) [Yasukochi 1976b]; 80000 Da (wild type, x * 80000, SDS-PAGE) [Shen 1989]; 78000 Da (x * 78000 (hydrophobic domain (6000 Da) + soluble catalytic domain (72000 Da))) [Mast 2009]; 78000 Da (SDS-PAGE) [Hamdane 2009, Jang 2010]; 82000 Da [Inaoka 2008]; 78000 Da [Laursen 2011]
pH optimum in Rattus norvegicus: 6.9-7.5 (microsomal ethanol-oxidizing system) [Teschke 1974]; 7.4 (assay at) [Kenaan 2011]; 7.4-7.7 (assay at) [Xia 2011]
Temperature optimum in Rattus norvegicus: 30 °C (assay at) [Kenaan 2011]; 30-37 °C (assay at) [Xia 2011]
Thermal stability in Rattus norvegicus: 60 °C (brain, inactivation) [Takahashi 1986]; 50 °C (40% activity remaining after 3 min) [Betz 1974]; 25-30 °C (diluted solutions: gradual loss of activity) [Omura 1970]
Stability in Rattus norvegicus: stable to multiple freeze-thaw cycles, FAD-depleted enzyme [Kurzban 1990]; the activity of the CPR-CYP3A4 enzyme complex in Nanodiscs gradually decreases over time [Grinkova 2010]
Storage in Rattus norvegicus: 4°C or room temperature, at both low and high ionic strength, in the presence or absence of NADP, FAD-depleted enzyme [Kurzban 1990]; -20°C, several weeks [Vibet 1990]; -80°C [Takahashi 1986]; -78°C, 30 mM potassium phosphate buffer, pH 7.7, 0.1 mM EDTA, 20% glycerol, 0.4 mM PMSF [Shephard 1983]; -15°C [Crankshaw 1979]; -15°C or -20°C, 10 mM phosphate buffer, pH 7.5, several months [Omura 1970]; 0°C, some days [Omura 1970]
Crystal structure in Rattus norvegicus: deletion mutants [Hamdane 2009]; purified mutant CYPOR with an engineered disulfide bond between the FAD and FMN domains, with or without complexed NADP+, hanging drop vapour diffusion method, mixing of 0.002 ml of 15 mg/ml protein solution with 0.002 ml of reservoir solution containing 100 mM HEPES, pH 7.2, 150 mM MgCl2, and 17% PEG 335, purified protein is treated with 2 and 20 times molar excess of FMN and NADP+, respectively, X-ray diffraction structure determination and analysis at 2.2 A resolution, molecular replacement [Xia 2011]
Cloning in Rattus norvegicus: expression in Escherichia coli [Shen 1989, Shen 2000, Park 2017]; wild-type and mutant K56Q, expression in Escherichia coli [Bonina 2005]; functional expression of mammalian NADPH-cytochrome P450 oxidoreductase on the cell surface of Escherichia coli [Yim 2006]; expressed in Bacillus subtilis DB104 under the transcriptional control of an IPTG-inducible fusion promoter of PgroE and Ptac. The expressed rCPR is released into the culture medium after sporulation by autolysis of the host cell. It is associated with and displayed on the spore surfaces [Yim 2008]; recombinant expression in Escherichia coli [Kenaan 2011]; gene 147CC514, expression of wild-type, truncated mutant, and point mutations in Escherichia coli strain C41(DE3) [Xia 2011]; expressed in Escherichia coli C41 cells [Huang 2015a]
Purification in Rattus norvegicus: FAD-depleted enzyme [Kurzban 1990]; chromatography on 2',5'-ADP agarose [Vibet 1990]; single-step procedure involving affinity chromatography on agarose-hexane-adenosine 2',5'-diphosphate or two-column procedure involving chromatography on n-octylamino-Sepharose 4B followed by chromatography on 2',5'-ADP [Shephard 1983]; column chromatography on Sephadex G-100 and DEAE-cellulose [Crankshaw 1979]; DEAE-cellulose followed by sequential chromatography on Sephadex G-150, DEAE-cellulose and hydroxylapatite [Zimmermann 1978]; liver microsomes, column chromatography on Sephadex G-150 and hydroxylapatatite [Betz 1974]; column chromatography on DEAE-cellulose and affinity chromatography on cytochrome-c-Sepharose 4B [Golf 1974]; trypsin digestion followed by Sephadex filtration and column chromatography on DEAE-cellulose [Omura 1970]; column chromatography on DEAE-cellulose and 2',5'-ADP-Sepharose 4B [Hara 1985]; column chromatography on 2',5'-ADP-Sepharose, phospholipid composition relatively enriched in L-alpha-1,2-diacyl-sn-glycero-3-phosphoserine and L-alpha-1,2-diacyl-sn-glycero-3-phosphoinositol [Balvers 1993]; expressed in Escherichia coli [Shen 1989]; recombinant [Bonina 2005]; single mutation K56Q [Huber III 2009]; Ni-NTA column chromatography [Grinkova 2010]; 2',5'-ADP agarose affinity column chromatography and DEAE resin column chromatography [Jang 2010]; recombinant truncated mutant from Escherichia coli strain C41(DE3) by aanion exchange and 2',5'-ADP-Sepharose [Xia 2011]; DEAE-Sephadex gel filtration and 2',5'-ADP Sepharose 4B column chromatography [Shinkai 2016]; DEAE-Sepharose column chromatography [Huang 2015a]; recombinant protein, using Ni2+-affinity chromatography [Park 2017]
Renaturation in Rattus norvegicus: reconstitution of hydroxylation of benzo-alpha-pyrene [Dialameh 1978]; riboflavin-deficient microsomes, reconstitution of activity with FAD, FMN and riboflavin [Hara 1985]
Application in Rattus norvegicus: biotechnology (the enzyme is displayed on the cell surface of Escherichia coli, creating a whole-cell biocatalyst for oxidoreduction of various substrates) [Yim 2006]; medicine (nitrofurantoin-induced redox cycling and subsequent generation of reactive oxygen intermediates are not sufficient to mediate cytotoxicity. Cytochrome P450 reductase is not a determinant of sensitivity to redox-active chemotherapeutic agents) [Wang 2008]
Names used in Rattus norvegicus: NADPH-cytochrome P450 oxidoreductase [Yim 2006, Yim 2008, Mast 2009, Hamdane 2009, Iyanagi 2012, Xia 2011]; CPR [Higashimoto 2008, Huber 2007, Cherala 2007, Grinkova 2010, Jang 2010, Laursen 2011, Kenaan 2011, Huang 2015a, Dai 2015]; NADPH-cytochrome P450 reductase [Higashimoto 2008, Huber III 2009, Kim 2009, Guengerich 2009, Shinkai 2016, Dai 2015]; NADPH cytochrome P450 reductase [Huber 2007, Gray 2010]; cytochrome P450 reductase [Cherala 2007, Wang 2008, Jang 2010, Gray 2010, Kenaan 2011, Huang 2015a]; NADPH-CYP reductase [Yao 2008]; cytochrome P450 oxidoreductase [Hall 2009]; P450 oxidoreductase [Inaoka 2008, Flueck 2009]; NADPH dependent cytochrome P450 reductase [Grinkova 2010]; NADPH-dependent cytochrome P450 reductase [Laursen 2011]; NADPH P450 oxidoreductase [Flueck 2009]; POR [Flueck 2009]; CYPOR [Iyanagi 2012, Xia 2011]; P450R [Shinkai 2016]
kcat/KM (1/mM/s) in Rattus norvegicus: 2.7 N-(1,4-dioxo-1lambda5,2,4lambda5-benzotriazin-3-yl)methanesulfonamide pH 7.4, 25°C [Nemeikaite-Ceniene 2020]; 4.7 3-amino-1,4-dioxo-1lambda5,4lambda5-quinoxaline-2-carbonitrile pH 7.4, 25°C [Nemeikaite-Ceniene 2020]; 8.7 N-(1-oxo-1lambda5,2,4-benzotriazin-3-yl)acetamide pH 7.4, 25°C [Nemeikaite-Ceniene 2020]; 17 1-oxo-1lambda5,2,4-benzotriazine pH 7.4, 25°C [Nemeikaite-Ceniene 2020]; 25 N-(1,4-dioxo-1lambda5,2,4lambda5-benzotriazin-3-yl)-1,1,1-trifluoromethanesulfonamide pH 7.4, 25°C [Nemeikaite-Ceniene 2020]; 27 1,4-dioxo-2-(trifluoromethyl)-1lambda5,4lambda5-quinoxaline pH 7.4, 25°C [Nemeikaite-Ceniene 2020]; 46 1,4-dioxo-7-(trifluoromethoxy)-1lambda5,2,4lambda5-benzotriazin-3-amine pH 7.4, 25°C [Nemeikaite-Ceniene 2020]; 70 N-(1,4-dioxo-1lambda5,2,4lambda5-benzotriazin-3-yl)acetamide pH 7.4, 25°C [Nemeikaite-Ceniene 2020]; 80 methyl (1,4-dioxo-1lambda5,2,4lambda5-benzotriazin-3-yl)carbamate pH 7.4, 25°C [Nemeikaite-Ceniene 2020]

References:
[Kurzban 1990] Kurzban, G.P.; Howarth, J.; Palmer, G.; Strobel, H.W. NADPH-cytochrome P-450 reductase. Physical properties and redox behavior in the absence of the FAD moiety (1990), J. Biol. Chem., 265, 12272-12279.
[Vibet 1990] Vibet, A.; Dintinger, T.; Maboundou, J.C.; Gaillard, J.L.; Divoux, D.; Silberzahn, P. Estrogen synthetase in the horse. Comparison of equine placental and rat liver NADPH-cytrochrome c (P-450) reductase activities (1990), FEBS Lett., 261, 31-34.
[Takahashi 1986] Takahashi, N.; Saito, T.; Goda, Y.; Tomita, K. Characterization of microsomal NADPH-dependent aldehyde reductase from rat brain (1986), J. Biochem., 99, 513-519.
[Shephard 1983] Shephard, E.A.; Pike, S.F.; Rabin, B.R.; Phillips, I.R. A rapid one-step purification of NADPH-cytochrome c (P-450) reductase from rat liver microsomes (1983), Anal. Biochem., 129, 430-433.
[Crankshaw 1979] Crankshaw, D.L.; Hetnarski, K.; Wilkinson, C.F. Purification and characterization of NADPH--cytochrome c reductase from the midgut of the southern armyworm (Spodoptera eridania) (1979), Biochem. J., 181, 593-605.
[Zimmermann 1978] Zimmermann, J.J.; Kasper, C.B. Immunological and biochemical characterization of nuclear envelope reduced nicotinamide adenine dinucleotide phosphate-cytochrome c oxidoreductase (1978), Arch. Biochem. Biophys., 190, 726-735.
[Yasukochi 1976a] Yasukochi, Y.; Masters, B.S.S. Some properties of a detergent-solubilized NADPH-cytochrome c(cytochrome P-450) reductase purified by biospecific affinity chromatography (1976), J. Biol. Chem., 251, 5337-5344.
[Teschke 1974] Teschke, R.; Hasumura, Y.; Lieber, C.S. Hepatic microsomal ethanol-oxidizing system: solubilization, isolation, and characterization (1974), Arch. Biochem. Biophys., 163, 404-415.
[Betz 1974] Betz, G.; Roper, M.; Tsai, P. Steroid 17,20-lyase from testis microsomes: participation of NADPH cytochrome c reductase (1974), Arch. Biochem. Biophys., 163, 318-323.
[Golf 1974] Golf, S.W.; Graef, V.; Staudinger, H. Solubilization and purification of the NADPH-cytochrome reductase from rat liver microsomes (1974), Hoppe-Seyler's Z. Physiol. Chem., 355, 1063-1069.
[Omura 1970] Omura, T.; Takesue, S. A new method for simultaneous purification of cytochrome b5 and NADPH-cytochrome c reductase from rat liver microsomes (1970), J. Biochem., 67, 249-257.
[Yasukochi 1976b] Yasukochi, Y.; Masters, B.S.S. Tetramer-dimer dissociation in homoglobin and the Bohr effect (1976), J. Biol. Chem., 251, 5537-5544.
[Dialameh 1978] Dialameh, G.H. Isolation and partial purification of cytochrome-P-450 from induced rat liver (1978), Biochem. Biophys. Res. Commun., 81, 19-23.
[Hara 1985] Hara, T.; Taniguchi, M. Relationship between changes in properties and contents of riboflavin derivatives of NADPH-cytochrome P-450 reductase in the liver microsomes of riboflavin-deficient rats (1985), J. Biochem., 97, 473-482.
[Balvers 1993] Balvers, W.G.; Boersma, M.G.; Vervoort, J.; Ouwehand, A.; Rietjens, I.M.C.M. A specific interaction between NADPH-cytochrome reductase and phosphatidylserine and phosphatidylinositol (1993), Eur. J. Biochem., 218, 1021-1029.
[Shen 1989] Shen, A.L.; Porter, T.D.; Wilson, T.E.; Kasper, C.B. Structural analysis of the FMN binding domain of NADPH-cytochrome P-450 oxidoreductase by site-directed mutagenesis (1989), J. Biol. Chem., 264, 7584-7589.
[Shen 2000] Shen, A.L.; Kasper, C.B. Differential contributions of NADPH-Cytochrome P450 oxidoreductase FAD binding site residues to flavin binding and catalysis (2000), J. Biol. Chem., 275, 41087-41091.
[Bonina 2005] Bonina, T.A.; Gilep, A.A.; Estabrook, R.W.; Usanov, S.A. Engineering of proteolytically stable NADPH-cytochrome P450 reductase (2005), Biochemistry, 70, 357-365.
[Higashimoto 2006] Higashimoto, Y.; Sato, H.; Sakamoto, H.; Takahashi, K.; Palmer, G.; Noguchi, M. The reactions of heme- and verdoheme-heme oxygenase-1 complexes with FMN-depleted NADPH-cytochrome P450 reductase. Electrons required for verdoheme oxidation can be transferred through a pathway not involving FMN (2006), J. Biol. Chem., 281, 31659-31667.
[Yim 2006] Yim, S.K.; Jung, H.C.; Pan, J.G.; Kang, H.S.; Ahn, T.; Yun, C.H. Functional expression of mammalian NADPH-cytochrome P450 oxidoreductase on the cell surface of Escherichia coli (2006), Protein Expr. Purif., 49, 292-298.
[Higashimoto 2008] Higashimoto, Y.; Sugishima, M.; Sato, H.; Sakamoto, H.; Fukuyama, K.; Palmer, G.; Noguchi, M. Mass spectrometric identification of lysine residues of heme oxygenase-1 that are involved in its interaction with NADPH-cytochrome P450 reductase (2008), Biochem. Biophys. Res. Commun., 367, 852-858.
[Huber 2007] Huber, W.J.; Backes, W.L. Expression and characterization of full-length human heme oxygenase-1: the presence of intact membrane-binding region leads to increased binding affinity for NADPH cytochrome P450 reductase (2007), Biochemistry, 46, 12212-12219.
[Cherala 2007] Cherala, G.; Shapiro, B.H.; Dmello, A.P. Effect of perinatal low protein diets on the ontogeny of select hepatic cytochrome p450 enzymes and cytochrome p450 reductase in the rat (2007), Drug Metab. Dispos., 35, 1057-1063.
[Yao 2008] Yao, H.T.; Chang, Y.W.; Lan, S.J.; Yeh, T.K. The inhibitory effect of tannic acid on cytochrome P450 enzymes and NADPH-CYP reductase in rat and human liver microsomes (2008), Food Chem. Toxicol., 46, 645-653.
[Wang 2008] Wang, Y.; Gray, J.P.; Mishin, V.; Heck, D.E.; Laskin, D.L.; Laskin, J.D. Role of cytochrome P450 reductase in nitrofurantoin-induced redox cycling and cytotoxicity (2008), Free Radic. Biol. Med., 44, 1169-1179.
[Yim 2008] Yim, S.K.; Jung, H.C.; Yun, C.H.; Pan, J.G. Functional expression in Bacillus subtilis of mammalian NADPH-cytochrome P450 oxidoreductase and its spore-display (2008), Protein Expr. Purif., 63, 5-11.
[Mast 2009] Mast, N.; Liao, W.L.; Pikuleva, I.A.; Turko, I.V. Combined use of mass spectrometry and heterologous expression for identification of membrane-interacting peptides in cytochrome P450 46A1 and NADPH-cytochrome P450 oxidoreductase (2009), Arch. Biochem. Biophys., 483, 81-89.
[Hall 2009] Hall, C.N.; Keynes, R.G.; Garthwaite, J. Cytochrome P450 oxidoreductase participates in nitric oxide consumption by rat brain (2009), Biochem. J., 419, 411-418.
[Huber III 2009] Huber III, W.J.; Scruggs, B.A.; Backes, W.L. C-Terminal membrane spanning region of human heme oxygenase-1 mediates a time-dependent complex formation with cytochrome P450 reductase (2009), Biochemistry, 48, 190-197.
[Kim 2009] Kim, D.H.; Yim, S.K.; Kim, K.H.; Ahn, T.; Yun, C.H. Continuous spectrofluorometric and spectrophotometric assays for NADPH-cytochrome P450 reductase activity using 5-cyano-2,3-ditolyl tetrazolium chloride (2009), Biotechnol. Lett., 31, 271-275.
[Hamdane 2009] Hamdane, D.; Xia, C.; Im, S.C.; Zhang, H.; Kim, J.J.; Waskell, L. Structure and function of an NADPH-cytochrome P450 oxidoreductase in an open conformation capable of reducing cytochrome P450 (2009), J. Biol. Chem., 284, 11374-11384.
[Guengerich 2009] Guengerich, F.P.; Martin, M.V.; Sohl, C.D.; Cheng, Q. Measurement of cytochrome P450 and NADPH-cytochrome P450 reductase (2009), Nat. Protoc., 4, 1245-1251.
[Inaoka 2008] Inaoka, Y.; Yazawa, T.; Mizutani, T.; Kokame, K.; Kangawa, K.; Uesaka, M.; Umezawa, A.; Miyamoto, K. Regulation of P450 oxidoreductase by gonadotropins in rat ovary and its effect on estrogen production (2008), Reprod. Biol. Endocrinol., 6, 62.
[Grinkova 2010] Grinkova, Y.V.; Denisov, I.G.; Sligar, S.G. Functional reconstitution of monomeric CYP3A4 with multiple cytochrome P450 reductase molecules in Nanodiscs (2010), Biochem. Biophys. Res. Commun., 398, 194-198.
[Jang 2010] Jang, H.H.; Jamakhandi, A.P.; Sullivan, S.Z.; Yun, C.H.; Hollenberg, P.F.; Miller, G.P. Beta sheet 2-alpha helix C loop of cytochrome P450 reductase serves as a docking site for redox partners (2010), Biochim. Biophys. Acta, 1804, 1285-1293.
[Laursen 2011] Laursen, T.; Jensen, K.; Moller, B.L. Conformational changes of the NADPH-dependent cytochrome P450 reductase in the course of electron transfer to cytochromes P450 (2011), Biochim. Biophys. Acta, 1814, 132-138.
[Flueck 2009] Flueck, C.E.; Mullis, P.E.; Pandey, A.V. Modeling of human P450 oxidoreductase structure by in silico mutagenesis and MD simulation (2009), Mol. Cell. Endocrinol., 313, 17-22.
[Gray 2010] Gray, J.P.; Mishin, V.; Heck, D.E.; Laskin, D.L.; Laskin, J.D. Inhibition of NADPH cytochrome P450 reductase by the model sulfur mustard vesicant 2-chloroethyl ethyl sulfide is associated with increased production of reactive oxygen species (2010), Toxicol. Appl. Pharmacol., 247, 76-82.
[Iyanagi 2012] Iyanagi, T.; Xia, C.; Kim, J.J. NADPH-cytochrome P450 oxidoreductase: prototypic member of the diflavin reductase family (2012), Arch. Biochem. Biophys., 528, 72-89.
[Kenaan 2011] Kenaan, C.; Zhang, H.; Shea, E.V.; Hollenberg, P.F. Uncovering the role of hydrophobic residues in cytochrome P450-cytochrome P450 reductase interactions (2011), Biochemistry, 50, 3957-3967.
[Xia 2011] Xia, C.; Hamdane, D.; Shen, A.L.; Choi, V.; Kasper, C.B.; Pearl, N.M.; Zhang, H.; Im, S.C.; Waskell, L.; Kim, J.J. Conformational changes of NADPH-cytochrome P450 oxidoreductase are essential for catalysis and cofactor binding (2011), J. Biol. Chem., 286, 16246-16260.
[Shinkai 2016] Shinkai, Y.; Nishihara, Y.; Amamiya, M.; Wakayama, T.; Li, S.; Kikuchi, T.; Nakai, Y.; Shimojo, N.; Kumagai, Y. NADPH-cytochrome P450 reductase-mediated denitration reaction of 2,4,6-trinitrotoluene to yield nitrite in mammals (2016), Free Radic. Biol. Med., 91, 178-187 .
[Huang 2015a] Huang, R.; Zhang, M.; Rwere, F.; Waskell, L.; Ramamoorthy, A. Kinetic and structural characterization of the interaction between the FMN binding domain of cytochrome P450 reductase and cytochrome c (2015), J. Biol. Chem., 290, 4843-4855 .
[Dai 2015] Dai, Y.; Zhen, J.; Zhang, X.; Zhong, Y.; Liu, S.; Sun, Z.; Guo, Y.; Wu, Q. Analysis of the complex formation, interaction and electron transfer pathway between the open conformation of NADPH-cytochrome P450 reductase and aromatase (2015), Steroids, 101, 116-124 .
[Nemeikaite-Ceniene 2020] Nemeikaite-Ceniene, A.; Sarlauskas, J.; Miseviciene, L.; Maroziene, A.; Jonusiene, V.; Lesanavicius, M.; Cenas, N. Aerobic cytotoxicity of aromatic N-oxides the role of NAD(P)H quinone oxidoreductase (NQO1) (2020), Int. J. Mol. Sci., 21, 8754 .
[Park 2017] Park, H.G.; Lim, Y.R.; Han, S.; Jeong, D.; Kim, D. Enhanced purification of recombinant rat NADPH-P450 reductase by using a hexahistidine-tag (2017), J. Microbiol. Biotechnol., 27, 983-989 .